Left side:
- 10-carboxy-13-deoxycarminomycin [10-carboxy-13-deoxycarminomycin zwitterion]: CHEBI:77077; formula C27H29NO11, charge 0; SMILES CC[C@@]1(O)C[C@H](O[C@H]2C[C@H]([NH3+])[C@H](O)[C@H](C)O2)c2c(O)c3c(c(O)c2[C@H]1C(=O)[O-])C(=O)c1cccc(O)c1C3=O
- AH2 [hydrogen donor]: CHEBI:17499; formula H2R, charge 0; SMILES [H]*[H]
- O2 [dioxygen]: CHEBI:15379; formula O2, charge 0; SMILES O=O
- H(+) [hydron]: CHEBI:15378; formula H, charge 1; SMILES [H+]
Right side:
- 10-hydroxy-13-deoxycarminomycin [10-hydroxy-13-deoxycarminomycin(1+)]: CHEBI:232397; formula C26H30NO10, charge 1; SMILES CC[C@@]1(O)C[C@H](O[C@H]2C[C@H]([NH3+])[C@H](O)[C@H](C)O2)c2c(O)c3c(c(O)c2[C@H]1O)C(=O)c1cccc(O)c1C3=O
- A [hydrogen acceptor]: CHEBI:13193; formula R, charge 0; SMILES *
- CO2 [carbon dioxide]: CHEBI:16526; formula CO2, charge 0; SMILES O=C=O
- H2O [water]: CHEBI:15377; formula H2O, charge 0; SMILES O
Reaction SMILES (left to right): CC[C@@]1(O)C[C@H](O[C@H]2C[C@H]([NH3+])[C@H](O)[C@H](C)O2)C2=C(C(O)=C3C(=O)C4=CC=CC(O)=C4C(=O)C3=C2O)[C@H]1C(=O)[O-].[H]*[H].O=O.[H+]>>CC[C@@]1(O)C[C@H](O[C@H]2C[C@H]([NH3+])[C@H](O)[C@H](C)O2)C2=C(C(O)=C3C(=O)C4=CC=CC(O)=C4C(=O)C3=C2O)[C@H]1O.*.O=C=O.[H]O[H]
Status: approved, chemically balanced.

Enzymes curated in Swiss-Prot (1 proteins, 1 organisms):
- Streptomyces purpurascens: rdmB, Aclacinomycin 10-hydroxylase RdmB (Q54527; experimental; PMID:39308748)

Literature: PMID:39308748

These participants make up RHEA:82579: 10-carboxy-13-deoxycarminomycin + AH2 + O2 + H(+) = 10-hydroxy-13-deoxycarminomycin + A + CO2 + H2O
